A KEGG ortholog group

Functional classification:
- KEGG Orthology (KO) > Brite Hierarchies > Protein families: signaling and cellular processes > Transporters
- Transporters > Solute carrier family (SLC) > SLC25: Mitochondrial carrier

Name of this ortholog: solute carrier family 25, member 34/35
KEGG ortholog K15117
Symbol: SLC25A34_35, OAC1

Genes in model organisms:
- Homo sapiens (human): SLC25A34, SLC25A35
- Mus musculus (house mouse): Slc25a34, Slc25a35
- Drosophila melanogaster (fruit fly): CG18324, CG18327, CG8323
- Saccharomyces cerevisiae (budding yeast): OAC1
- Rattus norvegicus (rat): Slc25a34, Slc25a35
- Danio rerio (zebrafish): slc25a34, slc25a35
- Schizosaccharomyces pombe (fission yeast): oac1

Cross-references:
- TC: 2.A.29.15

References:
- Haitina T et al. Fourteen novel human members of mitochondrial solute carrier family 25 (SLC25) widely expressed in the central nervous system. Genomics 88:779-90 (2006) doi:10.1016/j.ygeno.2006.06.016
